# The Transmembrane Inner Ear (TMIE) Family (TC 8.A.116)

Transporter Classification Database family. Class 8: Accessory Factors Involved in Transport; subclass 8.A: Auxiliary transport proteins.

1.A.116. The Transmembrane Inner Ear (TMIE) Family

The circling (cir/cir) mouse is a spontaneous model of deafness due to deletion of a 40-kb genomic region that includes the transmembrane inner ear (tmie) gene. In addition to being deaf, cir/cir mice exhibit abnormal behaviors including circling and hyperactivity. Park et al. 2013 investigated differences between 3-day old (that is, before hair-cell degeneration) cir/cir and phenotypically normal ( /cir) mice and the reason underlying the degeneration of the inner ear structure of cir/cir mice. To this end, they used gentamicin, gentamicin-Texas red conjugate, and FM1-43 to investigate mechanotransducer channel activity in the hair cells of cir/cir mice. These compounds are presumed to enter hair cells through the mechanotransducer channel. Although the structure of the inner ear of /cir mice was equivalent to that of cir/cir mice, the hair cells of cir/cir mice (unlike /cir) did not take up gentamicin, gentamicin-Texas red conjugate, or FM1-43. These findings suggest that hair cells in cir/cir mice demonstrate abnormal maturation and mechanotransduction. In addition, the results indicated that tmie is required for maturation and maintenance of hair cells.

Mechanotransduction channels in hair cells are gated by tip links. Zhao et al. 2014 showed that the transmembrane inner ear protein, TMIE, forms a ternary complex with the tip-link component PCDH15 and its binding partner TMHS/LHFPL5. Alternative splicing of the PCDH15 cytoplasmic domain regulates formation of this ternary complex. Transducer currents are abolished by a homozygous Tmie-null mutation, and subtle Tmie mutations that disrupt interactions between TMIE and tip links affect transduction, suggesting that TMIE is an essential component of the hair cell's mechanotransduction machinery that functionally couples the tip link to the transduction channel. The multisubunit composition of the transduction complex and the regulation of complex assembly by alternative splicing is likely critical for regulating channel properties in different hair cells and along the cochlea's tonotopic axis (Zhao et al. 2014).

Mutations in transmembrane inner ear (TMIE) cause deafness in humans due to an involvement in the mechano-electrical transduction (MET) (TC# 1.A.17.4.13) complex in sensory hair cells. In tmie zebrafish mutants, Pacentine and Nicolson 2019 showed that GFP-tagged Tmc1 and Tmc2b, subunits of the MET channel, fail to target to the hair bundle, but overexpression of Tmie strongly enhances the targeting of Tmc1-GFP and Tmc2b-GFP to stereocilia. The extracellular region and transmembrane domain of TMIE are required for both mechanosensitivity and Tmc2b-GFP expression in the bundles. Thus, Tmie's role in sensory hair cells is to target and stabilize Tmc channel subunits to the site of MET (Pacentine and Nicolson 2019).